CRISPR-associated endonuclease/helicase Cas3
KEGG ortholog K07012
Symbol: cas3
EC: 3.1.-.-, 5.6.2.4

Functional classification:
- KEGG Orthology (KO) > Brite Hierarchies > Protein families: signaling and cellular processes > Prokaryotic defense system
- Enzymes > 5. Isomerases > 5.6  Isomerases altering macromolecular conformation > 5.6.2  Enzymes altering nucleic acid conformation > 5.6.2.4  DNA 3'-5' helicase
- Prokaryotic defense system > CRISPR-Cas system > Type I CRISPR-Cas system > Type I signiture cas proteins

Genes in model organisms:
- Escherichia coli K-12 MG1655: cas3
- Synechocystis sp. PCC 6803: slr7010

Cross-references:
- COG: COG1203

References:
- Westra ER et al. CRISPR immunity relies on the consecutive binding and degradation of negatively supercoiled invader DNA by Cascade and Cas3. Mol Cell 46:595-605 (2012) doi:10.1016/j.molcel.2012.03.018
